IFNB1: pathway-derived functional interactions
Reactome functional interaction network. Organism: Homo sapiens.

IFNB1 acts on [activation, catalysis, inhibition, same complex, shared input] IFNAR2, JAK1, STAT2.
IFNB1 acts on [activation] IRF9.
IFNB1 acts on [catalysis, inhibition, same complex, shared input] IFNAR1, TYK2.
IFNB1 acts on and is acted on by [catalysis, shared input] IFNA1, IFNA10, IFNA14, IFNA16, IFNA17, IFNA2, IFNA21, IFNA4, IFNA5, IFNA6, IFNA7, IFNA8.
IFNB1 acts on and is inhibited (-) by [activation, catalysis, inhibition, same complex, shared input] STAT1.
IFNB1 is acted on by [catalysis] PTPN1.
IFNB1 is acted on by [expression control] ATF2, JUN, NFKB1, RELA.
IFNB1 is functionally linked, without direction, to [catalysis, inhibition] PTPN11, PTPN6.
IFNB1 is functionally linked, without direction, to [same complex, same reaction, shared input] SOCS1, SOCS3.
IFNB1 is functionally linked, without direction, to [same complex, shared input] JAK2.
IFNB1 is functionally linked, without direction, to [same reaction] MAPK1, MAPK3.
IFNB1 is inhibited by (-) [inhibition] RPS27A, UBA52, UBB, UBC.